Category: Leiomyosarcoma, Epithelioid
Organism: Homo sapiens
Source: DisGeNet, disease

Members (5):
- CSF3, DMD, HMGA1, PTGS2, USP18